propanamide = propanonitrile + H2O
Rhea reaction RHEA:85607

Left side:
- propanamide [propionamide]: CHEBI:45422; formula C3H7NO, charge 0; SMILES CCC(N)=O
Right side:
- propanonitrile [propionitrile]: CHEBI:26307; formula C3H5N, charge 0; SMILES CCC#N
- H2O [water]: CHEBI:15377; formula H2O, charge 0; SMILES O
Reaction SMILES (left to right): CCC(N)=O>>CCC#N.[H]O[H]
Status: approved, chemically balanced.
Gene Ontology function: GO:0018822 nitrile hydratase activity
Cross-references: MetaCyc RXN-14725
Comment: Published in: Asano Y., Fujishiro K., Tani Y., Yamada H. (1992) Aliphatic Nitrile Hydratase from Arthrobacter sp. J-1 Purification and Characterization. Agric. Biol. Chem. 46: 1165-1174. DOI:10.1271/bbb1961.46.1165
Specific form of: an aliphatic primary amide = an aliphatic nitrile + H2O (RHEA:12673)

Literature: PMID:2013281
